EMD: innate immunity interactions
Curated in InnateDB. Organism: Homo sapiens.

ACTB physically interacts with EMD (physical interaction). affinity chromatography technology, epithelial cell, cervical cancer cell line, PMID 17620012
BYSL interacts with EMD (physical association). two hybrid, PMID 25416956
EMD physically interacts with CNN3 (physical interaction). affinity chromatography technology, epithelial cell, cervical cancer cell line, PMID 17620012
EMD physically interacts with SIKE1 (physical interaction). affinity chromatography technology, epithelial cell, cervical cancer cell line, PMID 17620012
GPS2 physically interacts with EMD (physical interaction). anti tag coimmunoprecipitation, epithelial cell, cervical cancer cell line, PMID 17620012
HDAC3 physically interacts with EMD (physical interaction). anti tag coimmunoprecipitation, epithelial cell, cervical cell line, PMID 17620012
LMO7 physically interacts with EMD (physical interaction). affinity chromatography technology, epithelial cell, cervical cancer cell line, PMID 17620012; pull down, PMID 17067998
MYH9 physically interacts with EMD (physical interaction). affinity chromatography technology, epithelial cell, cervical cancer cell line, PMID 17620012
MYO1E physically interacts with EMD (physical interaction). affinity chromatography technology, epithelial cell, cervical cancer cell line, PMID 17620012
NCOR1 physically interacts with EMD (physical interaction). anti tag coimmunoprecipitation, epithelial cell, cervical cancer cell line, PMID 17620012
NMI physically interacts with EMD (physical interaction). affinity chromatography technology, epithelial cell, cervical cancer cell line, PMID 17620012
RNF2 interacts with EMD (physical association). anti bait coimmunoprecipitation, epithelial cell, prostate gland, PMID 24457600; affinity chromatography technology, PMID 24457600
SPTAN1 physically interacts with EMD (physical interaction). affinity chromatography technology, epithelial cell, cervical cancer cell line, PMID 17620012
SUZ12 interacts with EMD (physical association). anti bait coimmunoprecipitation, epithelial cell, prostate gland, PMID 24457600; affinity chromatography technology, PMID 24457600
TBL1XR1 physically interacts with EMD (physical interaction). anti tag coimmunoprecipitation, epithelial cell, cervical cancer cell line, PMID 17620012